MNXR157040: Modeling: exchange reaction, photon absorption (500nm-520nm)

Reaction: Photon (500nm-520nm) [side 1] = Photon (500nm-520nm) [side 2]
Mass and charge balanced. Transport between compartments.
Compounds:
- Photon (500nm-520nm) (MNXM1093985; biggM:photon510)

The same reaction in each source database:
- BiGG EX_photon510_e (Modeling: exchange reaction, photon absorption (500nm-520nm)): Photon (500nm-520nm) [model boundary] = Photon (500nm-520nm) [extracellular]
